oxyhyponitrite
Homo sapiens, Comparative Toxicogenomics Database, MeSH C021229

Interactions in context:
- oxyhyponitrite inhibits the reaction [LIF protein results in increased activity of STAT3 protein] (PMID 22905257)

Effects on cell and tissue processes:
- oxyhyponitrite results in increased apoptotic process, in Lung, Cell Line, Tumor (PMID 24121186)
- oxyhyponitrite results in increased apoptotic process, in HT29 Cells (PMID 24121186)
- oxyhyponitrite results in increased apoptotic process, in Lymphocytes (PMID 24121186)
